Stk11 (MGI:MGI:1341870)
Organism: Mus musculus
Type: Gene Ontology causal activity model

Annotated activities:
- Stk11 acts causally upstream of or within protein phosphorylation (occurs in bone marrow macrophage; input Hdac4) [mutant phenotype: PMID 24768298]
- Stk11 acts causally upstream of or within activation of protein kinase activity (occurs in testis) [direct assay: PMID 18854309]
- Stk11 acts causally upstream of or within Golgi localization [mutant phenotype: PMID 24367100]
- Stk11 acts causally upstream of or within Golgi localization (occurs in hippocampus; occurs in CNS neuron (sensu Vertebrata)) [mutant phenotype: PMID 21111240]
- PR:000036995 acts causally upstream of or within positive regulation of peptidyl-tyrosine phosphorylation [mutant phenotype: PMID 21487392]
- Stk11 acts causally upstream of or within positive thymic T cell selection [mutant phenotype: PMID 21487392]
- Stk11 acts causally upstream of or within regulation of phosphatidylinositol 3-kinase/protein kinase B signal transduction [mutant phenotype: PMID 18381428]
- PR:000045394 acts causally upstream of or within negative regulation of lipid biosynthetic process (occurs in hepatocyte) [mutant phenotype: PMID 24295069]
- Stk11 acts causally upstream of or within activation of protein kinase activity [sequence orthology: GO_REF:0000008]
- Stk11 acts causally upstream of or within regulation of Wnt signaling pathway [mutant phenotype: PMID 18381428]
- Stk11 acts causally upstream of or within tissue homeostasis (occurs in urethra) [mutant phenotype: PMID 18381428]
- PR:000036995 acts causally upstream of or within TCR signalosome assembly (occurs in double-positive, alpha-beta thymocyte) [mutant phenotype: PMID 21487392]
- Stk11 acts causally upstream of or within tissue homeostasis (occurs in bulbourethral gland of male) [mutant phenotype: PMID 18381428]
- PR:000045394 acts causally upstream of or within positive regulation of protein serine/threonine kinase activity (occurs in hepatocyte; input Prkaa1) [mutant phenotype: PMID 24295069]
- Stk11 acts causally upstream of or within positive regulation of protein localization to nucleus (occurs in bone marrow macrophage) [mutant phenotype: PMID 24768298]
- Stk11 acts causally upstream of or within negative regulation of epithelial cell proliferation involved in prostate gland development [mutant phenotype: PMID 18381428]
- Stk11 acts causally upstream of or within T cell receptor signaling pathway (occurs in double-positive, alpha-beta thymocyte) [mutant phenotype: PMID 21487392]
- Stk11 acts causally upstream of or within dendrite extension [mutant phenotype: PMID 24367100]
- Stk11 acts causally upstream of or within regulation of dendrite morphogenesis [mutant phenotype: PMID 24367100]
- PR:000045394 acts causally upstream of or within positive regulation of protein serine/threonine kinase activity (occurs in muscle tissue; input Prkaa1) [mutant phenotype: PMID 24295069]
- Stk11 acts causally upstream of or within positive regulation of axonogenesis [genetic interaction: PMID 21111240]
- Stk11 acts causally upstream of or within tissue homeostasis (occurs in epithelium of seminal vesicle) [mutant phenotype: PMID 18381428]
- Stk11 acts causally upstream of or within tissue homeostasis (occurs in prostate epithelium) [mutant phenotype: PMID 18381428]
- PR:000045394 has protein serine/threonine kinase activity; input Prkaa1; occurs in muscle tissue [mutant phenotype: PMID 24295069]
- Stk11 has protein serine/threonine kinase activity; occurs in liver [direct assay: PMID 24295069]
- Stk11 has protein serine/threonine kinase activity; occurs in muscle tissue [direct assay: PMID 24295069]
- PR:000045394 has protein serine/threonine kinase activity; input Prkaa1; occurs in hepatocyte [mutant phenotype: PMID 24295069]
Other statements:
- PR:000036893 (located in nucleus (part of myoblast)) [direct assay: PMID 20142099]
- PR:000036995 (part of TCR signalosome (part of double-positive, alpha-beta thymocyte)) [direct assay: PMID 21487392]
- PR:000036997 (located in cytoplasm) [mutant phenotype: PMID 20142099]
- PR:000045394 (located in membrane (part of fibroblast)) [mutant phenotype: PMID 24295069]
- PR:000045394 (located in membrane (part of liver)) [mutant phenotype: PMID 24295069]
- Stk11 (located in cytoplasm (part of myoblast)) [direct assay: PMID 20142099]
- Stk11 (located in cytoplasm (part of testis)) [direct assay: PMID 18854309]
- Stk11 (located in cytoplasm) [sequence orthology: GO_REF:0000008]
- Stk11 (located in membrane (part of testis)) [direct assay: PMID 18854309]
- Stk11 (located in nucleus) [sequence orthology: GO_REF:0000008]